Extracellular exchange in Shigella flexneri 5 str. 8401
Subsystem of iSFV_1184, a genome-scale metabolic model of Shigella flexneri 5 str. 8401. It holds 384 reactions.

Boundary reactions, extracellular space, leaves the system: L-alanine-D-glutamate; 4-Hydroxyphenylacetaldehyde; 5-Dehydro-D-gluconate; L-alanine-D-glutamate-meso-2,6-diaminoheptanedioate; 5-Methylthio-D-ribose; L-alanine-D-glutamate-meso-2,6-diaminoheptanedioate-D-alanine; L-alanine-L-glutamate; Acetate; Acetoacetate; Acetaldehyde; N-Acetyl-D-galactosamine; Dopamine; N-Acetyl-D-galactosamine 1-phosphate; Doxorubicin; N-Acetyl-D-glucosamine; (R)-Propane-1,2-diol; DTMP; DUMP; Deoxyuridine; (enterobacterial common antigen)x4 core oligosaccharide lipid A; (S)-Propane-1,2-diol; Phosphoethanolamine KDO(2)-lipid (A); N-Acetyl-D-glucosamine 1-phosphate; Enterochelin; Ethanolamine; Ethanesulfonate; Ethanol; D-Fructose 6-phosphate; Formaldehyde; 1,4-alpha-D-glucan; 1,5-Diaminopentane; 2',3'-Cyclic AMP; 2',3'-Cyclic CMP; 2',3'-Cyclic GMP; 2',3'-Cyclic UMP; 2,3-diaminopropionate; Meso-2,6-Diaminoheptanedioate; 2-Dehydro-3-deoxy-D-gluconate; 3,4-Dihydroxyphenylacetaldehyde; 3 AMP; Fe(III)dicitrate; Ferric 2,3-dihydroxybenzoylserine; Fe(III)hydroxamate; Fe(III)hydoxamate, unloaded; 3 CMP; Ferrichrome; N-Acetyl-D-mannosamine; Ferrichrome minus Fe(III); Fe-enterobactin; Guanosine 3 phosphate; 3-hydroxycinnamic acid; 3-Hydroxypropanoate; 3-(3-hydroxy-phenyl)propionate; Generic ferrioxamine-Fe-III; N-Acetylmuramate; Ferroxamine minus Fe(3); 3 UMP; 4-Aminobutanoate; Formate; N-Acetylneuraminate; D-Fructose; Fructoselysine; D-Fructuronate; L-Histidine; L-Homoserine; L-Fucose; 4-Amino-4-deoxy-L-arabinose modified core oligosaccharide lipid A; Fumarate; Fusidic acid; Hexanoate (n-C6:0); Hypoxanthine; D-Glucose 1-phosphate; O-Acetyl-L-serine; Sn-Glycero-3-phosphocholine; Sn-Glycero-3-phosphoethanolamine; Adenine; Glycerophosphoglycerol; Adenosine; Sn-Glycero-3-phospho-1-inositol; Adenosylcobalamin; Glycerophosphoserine; D-Glucose 6-phosphate; Silver; D-Galactose; Agmatine; Beta D-Galactose; Alpha-D-Galactose 1-phosphate; D-Galactarate; D-Galactonate; 2-Oxoglutarate; L-Galactonate; Galactitol; D-Galacturonate; L-Idonate; D-Glucosamine; Beta-Alanine; D-Glucosamine 6-phosphate; Gamma-butyrobetaine; GDP; L-Isoleucine; IMP; Indole; Myo-Inositol; Inosine; Isethionic acid; D-Gluconate; D-Glucarate; D-Glucuronate; KDO(2)-lipid IV(A); D-Alanine; D-Lactate; D-Glucuronate 1-phosphate; L-Glutamine; L-Glutamate; L-Lactate; Glycine; Lactose; L-Alanine; L-Leucine; D-Glyceraldehyde; KDO(2)-lipid (A); Glycine betaine; Cold adapted KDO(2)-lipid (A); Glycerol; D-Alanyl-D-alanine; (R)-Glycerate; Lipoate; L-Lysine; D-Allose; L-Lyxose; Glycerol 2-phosphate; Glycerol 3-phosphate; Allantoin; Glycolate; GMP; Guanosine; D-Malate; L-Malate; Maltose; Maltohexaose; Maltopentaose; Maltotriose; Oxidized glutathione; Reduced glutathione; AMP; GTP; Guanine; Maltotetraose; D-Mannose; D-Mannose 6-phosphate.

Boundary reactions, extracellular space, leaves the system: N-Acetyl-D-glucosamine(anhydrous)N-Acetylmuramic acid; Hydrogen; 2(alpha-D-Mannosyl)-D-glycerate; Melibiose; Methanol; Hydrogen peroxide; L-Arabinose; Hydrogen sulfide; Hepta-acylated core oligosaccharide lipid A (E. coli); D-Methionine; L-Methionine; L-methionine-R-sulfoxide; Hepta-acylated KDO(2)-lipid (A); L-Methionine Sulfoxide; Arbutin; Hexadecanoate (n-C16:0); Aerobactin minus Fe3; Hexadecenoate (n-C16:1); Mercury charged 2; Minocycline; Myo-Inositol hexakisphosphate; Pyridoxine; Aerobactin; Pyruvate; Quinate; L-Arginine; Alpha-D-Ribose 5-phosphate; Rifampin; L-Ascorbate; D-Ribose; S-Methyl-L-methionine; L-Rhamnose; L-Asparagine; D-Sorbitol; D-Mannitol; Methanesulfonate; Arsenite; Nitrous oxide; D-Serine; L-Serine; Shikimate; Sulfur dioxide; L-Aspartate; Sulfite; Biotin; NMN; Nitric oxide; Spermidine; Succinate; Sucrose; Sulfoacetate; Nitrite; Nitrate; D-tartrate; L-tartrate; Taurine; Thiocyanate; Thiamin; Novobiocin; L-Threonine; Butyrate (n-C4:0); L-Threonine O-3-phosphate; Thymine; Thymidine; Trimethylamine; (O16 antigen)x4 core oligosaccharide lipid A; Superoxide anion; Octadecanoate (n-C18:0); Trimethylamine N-oxide; Octadecenoate (n-C18:1); Trehalose; Octanoate (n-C8:0); L-Tryptophan; Butanesulfonate; Ornithine; Orotate; Thiosulfate; Tetradecanoate (n-C14:0); Phenylacetaldehyde; Phenethylamine; Cobinamide; L-Phenylalanine; Protoheme; (R)-Pantothenate; Propionate (n-C3:0); Propanal; Phenylpropanoate; Tetradecenoate (n-C14:1); Tetracycline; Tyramine; L-Tyrosine; Phosphotyrosine; UDP-N-acetyl-D-glucosamine; UDP-N-acetyl-D-galactosamine; UDPglucose; UDPgalactose; Phosphonate; L-Proline; L-Prolinylglycine; Psicoselysine; UDP-D-glucuronate; UMP; Uracil; Urea; O-Phospho-L-serine; Putrescine; Pyridoxamine; Pyridoxal; Uridine; L-Valine; Xanthine; Cadmium; Xanthosine 5'-phosphate; Xanthosine; D-Xylose; L-Xylulose; Cys Gly; Choline; N,N'-diacetylchitobiose; Citrate; Chloramphenicol; CMP; Core oligosaccharide lipid A; Core oligosaccharide lipid A diphosphate; Coprogen; Coprogen unloaded (no Fe(III)); L-Carnitine; D-Carnitine; Cytosine; Cu+; Hydrogen cyanide; Cyanate; D-Cysteine; L-Cysteine; Cytidine; Deoxyadenosine; DAMP; Decanoate (n-C10:0); DCMP; Deoxycytidine; Dodecanoate (n-C12:0); DGMP; Deoxyguanosine; Dihydroxyacetone; DIMP C10H12N4O7P; Deoxyinosine; Dimethyl sulfide; Dimethyl sulfoxide; 4-Aminobenzoate; Cis-Aconitate.

Boundary reactions, extracellular space, leaves the system: Ferrioxamine-B; Tricarballylate; Trithionate; Ferrioxamine-B-fe; 4-Hydroxyphenylacetate; 4-Hydroxy-L-threonine; Ferrioxamine-E-fe; Formamide; Membrane LPS mixture; Salmochelin-SX; Ferrioxamine-E; 2-Aminoethylphosphonate; Isocitrate; L Cystine; 2-3-dihydroxybenzoylserine trimer; Phosphoenolpyruvate; 1-deoxy-D-xylulose; O-antigen-x20-core-oligosaccharide-lipid-A; Tetrathionate; Salmochelin-S4; Residual-atoms-of-reaction-DMBZIDSYN; Undecaprenyl diphosphate galactose-rhamnose-mannose-abequose-acetyl; Oxaloacetate; Salmochelin-S2; Salmochelin-S2-Fe-III; N Ribosylnicotinamide; Diacetyl C4H6O2; Aminoimidazole-riboside; 3-Phospho-D-glycerate; 2-3-dihydroxybenzoylserine trimer-Fe-III; Deoxyribose; Salmochelin-S4-Fe-III; D-Glycerate 2-phosphate; Ferrioxamine-G-fe; Undecaprenyl diphosphate galactose-rhamnose-mannose-abequose; D-Tagatose; L-gulonate; Cellobiose; Ferrioxamine-G; R R 2 3 Butanediol C4H10O2; Ribitol; Benzoate; 1,3-Propanediol; D-Arabitol; Iron; KO-KDO-LIPID A; 3 Hydroxyphenylacetic acid; 4 Hydroxyphenylacetic acid; 3 Nitrotyramine; 6 Aminopenicillanic acid; Penicillin G; Phenylacetic acid; Salicin; D Galactosamine; Raffinose; O6 antigen x4 core oligosaccharide lipid A; D Arabinose.

Boundary reactions, extracellular space, both ways: Fe2+; Iron (Fe3+); D-Glucose; Potassium; H+; H2O; Magnesium; Manganese; Molybdate; Selenate; Sodium; Selenite; Nicotinate; Ammonium; Nickel; Sulfate; O2; Calcium; Phosphate; Tungstate; Cob(I)alamin; Zinc; Chloride; CO2; Co2+; Copper.

Boundary reactions, extracellular space, closed by default: Chitobiose.